4-(acetoxymethylnitrosamino)-1-(3-pyridyl)-1-butanone
Cricetulus griseus, Comparative Toxicogenomics Database, MeSH C081510

4-(acetoxymethylnitrosamino)-1-(3-pyridyl)-1-butanone results in increased mutagenesis of gene:
- HPRT1 (PMID 19601657)

Interactions in context:
- ERCC2 protein affects the susceptibility to 4-(acetoxymethylnitrosamino)-1-(3-pyridyl)-1-butanone (PMID 19601657)
- ERCC2 protein affects the susceptibility to [4-(acetoxymethylnitrosamino)-1-(3-pyridyl)-1-butanone results in increased mutagenesis of HPRT1 gene] (PMID 19601657)
- XRCC1 protein affects the susceptibility to [4-(acetoxymethylnitrosamino)-1-(3-pyridyl)-1-butanone results in increased mutagenesis of HPRT1 gene] (PMID 19601657)
- MGMT protein affects the susceptibility to 4-(acetoxymethylnitrosamino)-1-(3-pyridyl)-1-butanone (PMID 19601657)
- XRCC1 protein affects the susceptibility to 4-(acetoxymethylnitrosamino)-1-(3-pyridyl)-1-butanone (PMID 19601657)
